Organism: Mus musculus
Source: miRTarBase
Content: experimentally tested microRNA to target interactions; genes are those of the organism named

Repressed targets with strong evidence (4):
- Bcl2 (B cell leukemia/lymphoma 2): Luciferase reporter assay; PMID 26489013
- Cfl2 (cofilin 2, muscle): Luciferase reporter assay, Western blotting, qRT-PCR (site UGGUCAACUUUUUUCAGUAUUA); PMID 34681631
- Zeb1 (zinc finger E-box binding homeobox 1): Luciferase reporter assay, Western blot; Reporter assay; Luciferase reporter assay, qRT-PCR, Western blot, Chromatin Immunoprecipitation (ChIP) Assays; Luciferase reporter assay, Northern blot, qRT-PCR, Western blot; Luciferase reporter assay, Western blot, Immunoblot, Microarray, qRT-PCR, Reporter assay, Other, Chromatin Immunoprecipitation (ChIP) Assays, Northern blot; PMID 19745813, 21049046, 22247255, 23765281, 21079000
- Zeb2 (zinc finger E-box binding homeobox 2): Reporter assay; Luciferase reporter assay (site cccGCACTACCATACATCAGTATTT); Immunoblot, Microarray, qRT-PCR, Reporter assay, Luciferase reporter assay; PMID 21049046, 18411277, 24245745, 21079000

Tested and not found to be a functional target (1):
- Flt1 (FMS-like tyrosine kinase 1): Luciferase reporter assay; PMID 21115742

Weak evidence from HITS-CLIP, PMID 21258322 (3):
Bri3bp Sh2d4a Zfp459

Weak evidence from HITS-CLIP, PMID 23142080 (5):
Foxn3 Mphosph9 Mtf2 Rassf10 Senp5

Weak evidence from HITS-CLIP, PMID 23597149 (2):
- Fhod1 (formin homology 2 domain containing 1)
- Ogfod1 (2-oxoglutarate and iron-dependent oxygenase domain containing 1)

Weak evidence from HITS-CLIP, PMID 25083871 (10):
- Cradd (CASP2 and RIPK1 domain containing adaptor with death domain)
- Ikzf5 (IKAROS family zinc finger 5)
- Ints6l (integrator complex subunit 6 like)
- Map2 (microtubule-associated protein 2)
- Mgat3 (mannoside acetylglucosaminyltransferase 3)
- Pkib (protein kinase inhibitor beta, cAMP dependent, testis specific)
- Plxnc1 (plexin C1)
- Rdh10 (retinol dehydrogenase 10 (all-trans))
- Rnf166 (ring finger protein 166)
- St3gal2 (ST3 beta-galactoside alpha-2,3-sialyltransferase 2)

microRNA: mmu-miR-429-3p
